Caption: Schematic representation of activation pathway of TH-302 and the spatially resolved (SR)-PK/PD model. (A) Mechanism of TH-302 activation. 1-electron reduction of TH-302 generates a prodrug radical anion which further undergoes fragmentation to the DNA crosslinker Br-IPM and a benzylic radical (which generates ‘Trigger-H'; Tr-H) under hypoxia. IPM is a more stable downstream product of Br-IPM that retains DNA crosslinking ability. In the presence of oxygen, the radical anion is rapidly back-oxidized to the parent prodrug, suppressing Br-IPM formation. In addition, under hypoxia the radical anion can be further reduced to the hydroxylamine (1), which can also fragment to Br-IPM. Hydration of the hydroxylamine generates the relatively stable hydroxylamine alcohol (2). The E.coli 2-electron nitroreductase NfsA bypasses formation of the radical anion and generates the hydroxylamine (1) even in the presence of O2. (B) The SR-PK/PD model employs Green's functions to calculate steady-state concentration gradients of O2, TH-302 and its metabolites in mapped microvascular networks. Blood flows are adjusted to simulate observed hypoxic fractions, and TH-302 inputs are defined by the measured plasma PK of TH-302 in mice. Diffusion of TH-302 and metabolites in the extracellular compartment is determined by their diffusion coefficients (D), while transport across the plasma membrane is defined by the rate constants kin and kout. Metabolic activation of TH-302 (rate constant kmet), as a function of O2 concentration, is restricted to the intracellular compartment, whereas chemical reduction of TH-302 in extracellular compartment and extra- and intracellular formation of Br-IPM and IPM are defined by re and ri. These reaction-transport parameters determine the AUC of the prodrug and its metabolites, and thus cell killing probability, at each point of the tumor microenvironment.
Paper: An Intratumor Pharmacokinetic/Pharmacodynamic Model for the Hypoxia-Activated Prodrug Evofosfamide (TH-302): Monotherapy Activity is Not Dependent on a Bystander Effect. Cho Rong Hong, et al. Neoplasia. 2019 Feb;21(2):159-171. PMC6314220, F1
Pathway figure: Schematic representation of activation pathway of TH-302 and the spatially resolved (SR)-PK/PD model
